L-tryptophan zwitterion (Homo sapiens): relations recorded in HumanCyc
The pairs below are inferred automatically from reactions and complexes. Any citations are for those, not for the pair itself.

L-tryptophan zwitterion is used to produce 2-imino-3-(indol-3-yl)propanoate; hydrogen peroxide.